Relations of Homo sapiens LINC02099 in Comparative Toxicogenomics Database, through Pathway Commons

LINC02099 is affected by benzo[e]pyrene [PMID 30157460]; methapyrilene [PMID 30157460].